Kinetic measurements of one enzymatic reaction
Escherichia coli: adenylosuccinate synthase (EC 6.3.4.4), purA (P0A7D4). Source: Involvement of arginine 143 in nucleotide substrate binding at the active site of adenylosuccinate synthetase from Escherichia coli (PMID 8703905).
  - forward direction; inhibited by Guanosine 5'-O-[S-(4-bromo-2,3-dioxobutyl)thio]phosphate

Reaction: IMP + Adenylosuccinate synthetase <-> Enzyme-ligand complex (SABIO-RK)